methylphosphonate degradation I

Source: MetaCyc pathway diagram

Processes:
1. ATP + methylphosphonate => α-D-ribose-1-methylphosphonate-5-triphosphate + adenine
   catalysed by: methylphosphonate degradation complex (PhnG, PhnL, PhnI, PhnH)
2. H2O + α-D-ribose-1-methylphosphonate-5-triphosphate => H+ + α-D-ribose-1-methylphosphonate 5-phosphate + diphosphate
   catalysed by: PhnM
3. A(H2) + SAM + α-D-ribose-1-methylphosphonate 5-phosphate => methane + 5-phospho-α-D-ribose 1,2-cyclic phosphate + H+ + met + A + 5'-deoxyadenosine
   catalysed by: PhnJ (needs or is activated by a [4Fe-4S] iron-sulfur cluster, dithionite)
4. H2O + 5-phospho-α-D-ribose 1,2-cyclic phosphate => α-D-ribose 1,5-bisphosphate + H+
   catalysed by: b20876; PhnP

Identifier: PWY0-1533
